RHEA:16853: adenylosuccinate lyase

Enzyme classification: EC 4.3.2.2, adenylosuccinate lyase
Equation: N(6)-(1,2-dicarboxyethyl)-AMP = fumarate + AMP
Left side:
- N(6)-(1,2-dicarboxyethyl)-AMP [N6-(1,2-dicarboxylatoethyl)-AMP(4−)]: CHEBI:57567; formula C14H14N5O11P, charge -4; SMILES O=C([O-])CC(Nc1ncnc2c1ncn2[C@@H]1O[C@H](COP(=O)([O-])[O-])[C@@H](O)[C@H]1O)C(=O)[O-]
Right side:
- fumarate [fumarate(2−)]: CHEBI:29806; formula C4H2O4, charge -2; SMILES O=C([O-])/C=C/C(=O)[O-]
- AMP [adenosine 5'-monophosphate(2−)]: CHEBI:456215; formula C10H12N5O7P, charge -2; SMILES Nc1ncnc2c1ncn2[C@@H]1O[C@H](COP(=O)([O-])[O-])[C@@H](O)[C@H]1O
Reaction SMILES (left to right): O=C([O-])CC(NC1=NC=NC2=C1N=CN2[C@@H]1O[C@H](COP(=O)([O-])[O-])[C@@H](O)[C@H]1O)C(=O)[O-]>>O=C([O-])/C=C/C(=O)[O-].NC1=NC=NC2=C1N=CN2[C@@H]1O[C@H](COP(=O)([O-])[O-])[C@@H](O)[C@H]1O
Status: approved, chemically balanced.
Gene Ontology function: GO:0004018 N6-(1,2-dicarboxyethyl)AMP AMP-lyase (fumarate-forming) activity
Cross-references: EcoCyc AMPSYN-RXN; M-CSA M0080; Reactome R-HSA-73828.4; MetaCyc AMPSYN-RXN; KEGG R01083

Enzymes curated in Swiss-Prot (48 proteins, 48 organisms):
- Bacillus subtilis (strain 168): purB, Adenylosuccinate lyase (P12047; physiological direction left-to-right; experimental; PMID:15182182)
- Escherichia coli (strain K12): purB, Adenylosuccinate lyase (P0AB89; physiological direction left-to-right; experimental; PMID:17531264)
- Homo sapiens (Human): ADSL, Adenylosuccinate lyase (P30566; experimental; PMID:16973378, PMID:22812634)
- Schistosoma mansoni (Blood fluke): ASL, Adenylosuccinate lyase (G4VQX9; physiological direction left-to-right; experimental; PMID:28347672)
- Aquifex aeolicus (strain VF5): purB, Adenylosuccinate lyase (O66856; physiological direction left-to-right; by similarity)
- Archaeoglobus fulgidus (strain ATCC 49558 / DSM 4304 / JCM 9628 / NBRC 100126 / VC-16): purB, Adenylosuccinate lyase (O28041; physiological direction left-to-right; by similarity)
- Bos taurus (Bovine): ADSL, Adenylosuccinate lyase (A3KN12; by similarity)
- Buchnera aphidicola subsp. Acyrthosiphon pisum (strain APS) (Acyrthosiphon pisum symbiotic bacterium): purB, Adenylosuccinate lyase (P57351; physiological direction left-to-right; by similarity)
- Buchnera aphidicola subsp. Baizongia pistaciae (strain Bp): purB, Adenylosuccinate lyase (Q89AM3; physiological direction left-to-right; by similarity)
- Buchnera aphidicola subsp. Schizaphis graminum (strain Sg): purB, Adenylosuccinate lyase (Q8K9Q7; physiological direction left-to-right; by similarity)
- Caenorhabditis briggsae: adsl-1, Adenylosuccinate lyase (Q60Q90)
- Caenorhabditis elegans: adsl-1, Adenylosuccinate lyase (Q21774)
- Deinococcus radiodurans (strain ATCC 13939 / DSM 20539 / JCM 16871 / CCUG 27074 / LMG 4051 / NBRC 15346 / NCIMB 9279 / VKM B-1422 / R1): purB, Adenylosuccinate lyase (Q9RSE6; physiological direction left-to-right; by similarity)
- Dictyostelium discoideum (Social amoeba): purB, Adenylosuccinate lyase (Q54J34)
- Escherichia coli O6:H1 (strain CFT073 / ATCC 700928 / UPEC): purB, Adenylosuccinate lyase (P0AB90; physiological direction left-to-right; by similarity)
- Gallus gallus (Chicken): ADSL, Adenylosuccinate lyase (P21265; by similarity)
- Haemophilus influenzae (strain ATCC 51907 / DSM 11121 / KW20 / Rd): purB, Adenylosuccinate lyase (P44797; physiological direction left-to-right; by similarity)
- Helicobacter pylori (strain ATCC 700392 / 26695) (Campylobacter pylori): purB, Adenylosuccinate lyase (P56468; physiological direction left-to-right; by similarity)
- Helicobacter pylori (strain J99 / ATCC 700824) (Campylobacter pylori J99): purB, Adenylosuccinate lyase (Q9ZKA2; physiological direction left-to-right; by similarity)
- Legionella pneumophila (strain Corby): purB, Adenylosuccinate lyase (A5IGB3; physiological direction left-to-right; by similarity)
- Legionella pneumophila subsp. pneumophila (strain Philadelphia 1 / ATCC 33152 / DSM 7513): purB, Adenylosuccinate lyase (Q5ZXD1; physiological direction left-to-right; by similarity)
- Macaca fascicularis (Crab-eating macaque) (Cynomolgus monkey): ADSL, Adenylosuccinate lyase (Q8HXY5; by similarity)
- Methanocaldococcus jannaschii (strain ATCC 43067 / DSM 2661 / JAL-1 / JCM 10045 / NBRC 100440) (Methanococcus jannaschii): purB, Adenylosuccinate lyase (Q58339; physiological direction left-to-right; by similarity)
- Methanothermobacter thermautotrophicus (strain ATCC 29096 / DSM 1053 / JCM 10044 / NBRC 100330 / Delta H) (Methanobacterium thermoautotrophicum): purB, Adenylosuccinate lyase (O27580; physiological direction left-to-right; by similarity)
- Mus musculus (Mouse): Adsl, Adenylosuccinate lyase (P54822; by similarity)
- Pseudomonas aeruginosa (strain ATCC 15692 / DSM 22644 / CIP 104116 / JCM 14847 / LMG 12228 / 1C / PRS 101 / PAO1): purB, Adenylosuccinate lyase (Q9I0K9; physiological direction left-to-right; by similarity)
- Pyrococcus abyssi (strain GE5 / Orsay): purB, Adenylosuccinate lyase (Q9UZ99; physiological direction left-to-right; by similarity)
- Pyrococcus horikoshii (strain ATCC 700860 / DSM 12428 / JCM 9974 / NBRC 100139 / OT-3): purB, Adenylosuccinate lyase (O58582; physiological direction left-to-right; by similarity)
- Saccharomyces cerevisiae (strain ATCC 204508 / S288c) (Baker's yeast): ADE13, Adenylosuccinate lyase (Q05911)
- Schizosaccharomyces pombe (strain 972 / ATCC 24843) (Fission yeast): ade8, Adenylosuccinate lyase (O60105)
- Spiroplasma citri: purB, Adenylosuccinate lyase (P52201; physiological direction left-to-right; by similarity)
- Staphylococcus aureus (strain COL): purB, Adenylosuccinate lyase (Q5HEL4; physiological direction left-to-right; by similarity)
- Staphylococcus aureus (strain MRSA252): purB, Adenylosuccinate lyase (Q6GFE9; physiological direction left-to-right; by similarity)
- Staphylococcus aureus (strain MSSA476): purB, Adenylosuccinate lyase (Q6G825; physiological direction left-to-right; by similarity)
- Staphylococcus aureus (strain MW2): purB, Adenylosuccinate lyase (Q7A0G9; physiological direction left-to-right; by similarity)
- Staphylococcus aureus (strain Mu50 / ATCC 700699): purB, Adenylosuccinate lyase (Q99SX9; physiological direction left-to-right; by similarity)
- Staphylococcus aureus (strain N315): purB, Adenylosuccinate lyase (Q7A4Q3; physiological direction left-to-right; by similarity)
- Staphylococcus aureus (strain NCTC 8325 / PS 47): purB, Adenylosuccinate lyase (Q2G2S0; physiological direction left-to-right; by similarity)
- Staphylococcus aureus (strain USA300): purB, Adenylosuccinate lyase (Q2FFI7; physiological direction left-to-right; by similarity)
- Staphylococcus aureus (strain bovine RF122 / ET3-1): purB, Adenylosuccinate lyase (Q2YU66; physiological direction left-to-right; by similarity)
- Staphylococcus epidermidis (strain ATCC 12228 / FDA PCI 1200): purB, Adenylosuccinate lyase (Q8CRT6; physiological direction left-to-right; by similarity)
- Staphylococcus epidermidis (strain ATCC 35984 / DSM 28319 / BCRC 17069 / CCUG 31568 / BM 3577 / RP62A): purB, Adenylosuccinate lyase (Q5HN26; physiological direction left-to-right; by similarity)
- Staphylococcus haemolyticus (strain JCSC1435): purB, Adenylosuccinate lyase (Q4L7M3; physiological direction left-to-right; by similarity)
- Staphylococcus saprophyticus subsp. saprophyticus (strain ATCC 15305 / DSM 20229 / NCIMB 8711 / NCTC 7292 / S-41): purB, Adenylosuccinate lyase (Q49YV3; physiological direction left-to-right; by similarity)
- Streptococcus mutans serotype c (strain ATCC 700610 / UA159): purB, Adenylosuccinate lyase (P72478; physiological direction left-to-right; by similarity)
- Synechocystis sp. (strain ATCC 27184 / PCC 6803 / Kazusa): purB, Adenylosuccinate lyase (P74384; physiological direction left-to-right; by similarity)
- Thermotoga maritima (strain ATCC 43589 / DSM 3109 / JCM 10099 / NBRC 100826 / MSB8): purB, Adenylosuccinate lyase (Q9X0I0; physiological direction left-to-right; by similarity)
- Vibrio cholerae serotype O1 (strain ATCC 39541 / Classical Ogawa 395 / O395): purB, Adenylosuccinate lyase (A0A0H3AL67; physiological direction left-to-right; by similarity)

Literature: PMID:17531264, PMID:22812634, PMID:15182182, PMID:16973378
